VTC4 (SGD:S000003549)
Organism: Saccharomyces cerevisiae S288C
Type: Gene Ontology causal activity model

Annotated activities:
- VTC4 has calmodulin binding [PMID 17079729]
- VTC4 has inositol hexakisphosphate binding [PMID 27080106]
- VTC4 acts in microautophagy [PMID 17079729]
- VTC4 acts in polyphosphate metabolic process [PMID 19390046]
- VTC4 acts in vacuolar transport [PMID 17079729]
- VTC4 acts in polyphosphate biosynthetic process [PMID 27252384]
- VTC4 has polyphosphate kinase activity [PMID 19390046]
Other statements:
- VTC4 (located in cell periphery) [PMID 26928762]
- VTC4 (located in endoplasmic reticulum) [PMID 17079729]
- VTC4 (located in fungal-type vacuole membrane) [PMID 26928762]
- VTC4 (located in vacuolar membrane) [PMID 12584253]
- VTC4 (part of vacuolar transporter chaperone complex) [PMID 11823419]